MAB-CHMINACA
Homo sapiens, Comparative Toxicogenomics Database, MeSH C000614303

Interactions in context:
- MAB-CHMINACA binds to and results in increased activity of CNR1 protein (PMID 29963207)
- MAB-CHMINACA binds to and results in increased activity of CNR2 protein (PMID 29963207)
